# lysozyme g
KEGG ortholog K28878
Symbol: LYG
EC: 3.2.1.17
